desmethylmisonidazole
organism not stated, Comparative Toxicogenomics Database, MeSH C009997

Interactions in context:
- XDH protein affects the metabolism of desmethylmisonidazole (PMID 6771029)
